One subsystem of iEC042_1314, a genome-scale metabolic model of Escherichia coli 042: 384 reactions.

Boundary reactions, extracellular space, leaves the system: N-Acetyl-D-glucosamine; N-Acetyl-D-glucosamine 1-phosphate; N-Acetyl-D-mannosamine; 3 CMP; Guanosine 3 phosphate; 3-hydroxycinnamic acid; N-Acetylmuramate; 3-Hydroxypropanoate; N-Acetylneuraminate; 3-(3-hydroxy-phenyl)propionate; 3 UMP; 4-Aminobutanoate; 4-Amino-4-deoxy-L-arabinose modified core oligosaccharide lipid A; 4-Hydroxyphenylacetaldehyde; 5-Dehydro-D-gluconate; (R)-Propane-1,2-diol; 5-Methylthio-D-ribose; O-Acetyl-L-serine; L-alanine-D-glutamate; L-alanine-D-glutamate-meso-2,6-diaminoheptanedioate; (S)-Propane-1,2-diol; 1,4-alpha-D-glucan; 1,5-Diaminopentane; L-alanine-D-glutamate-meso-2,6-diaminoheptanedioate-D-alanine; Adenine; L-alanine-L-glutamate; Acetate; Acetoacetate; Acetaldehyde; N-Acetyl-D-galactosamine; N-Acetyl-D-galactosamine 1-phosphate; Silver; 2',3'-Cyclic AMP; 2',3'-Cyclic CMP; 2',3'-Cyclic GMP; 2',3'-Cyclic UMP; 2,3-diaminopropionate; Meso-2,6-Diaminoheptanedioate; 2-Dehydro-3-deoxy-D-gluconate; 3,4-Dihydroxyphenylacetaldehyde; 3 AMP; Agmatine; 2-Oxoglutarate; Beta-Alanine; D-Alanine; L-Alanine; L-Asparagine; Arsenite; D-Alanyl-D-alanine; L-Aspartate; Adenosine; Biotin; D-Allose; Allantoin; AMP; Butyrate (n-C4:0); Butanesulfonate; N-Acetyl-D-glucosamine(anhydrous)N-Acetylmuramic acid; Adenosylcobalamin; L-Arabinose; Cobinamide; Cadmium; Cys Gly; Choline; Arbutin; Aerobactin minus Fe3; Aerobactin; N,N'-diacetylchitobiose; L-Arginine; DAMP; L-Ascorbate; Glycerophosphoglycerol; Citrate; Chloramphenicol; CMP; Sn-Glycero-3-phospho-1-inositol; Glycerophosphoserine; Decanoate (n-C10:0); D-Glucose 6-phosphate; D-Galactose; Core oligosaccharide lipid A; Core oligosaccharide lipid A diphosphate; Beta D-Galactose; DCMP; Alpha-D-Galactose 1-phosphate; D-Galactarate; Coprogen; Coprogen unloaded (no Fe(III)); D-Galactonate; Deoxycytidine; L-Carnitine; Dodecanoate (n-C12:0); D-Carnitine; L-Galactonate; Galactitol; DGMP; D-Galacturonate; D-Glucosamine; D-Glucosamine 6-phosphate; Gamma-butyrobetaine; GDP; Cytosine; Cu+; Hydrogen cyanide; Cyanate; D-Cysteine; L-Cysteine; Cytidine; Deoxyadenosine; D-Gluconate; D-Glucarate; D-Glucuronate; Deoxyguanosine; D-Glucuronate 1-phosphate; L-Glutamine; Glycine; Dihydroxyacetone; D-Glyceraldehyde; Glycine betaine; L-Glutamate; Hepta-acylated KDO(2)-lipid (A); Glycerol; DIMP C10H12N4O7P; (R)-Glycerate; Glycerol 2-phosphate; Glycerol 3-phosphate; Hexadecanoate (n-C16:0); Hexadecenoate (n-C16:1); Mercury charged 2; L-Histidine; Glycolate; Deoxyinosine; GMP; Guanosine; Oxidized glutathione; Reduced glutathione; GTP; Guanine; L-Homoserine; Hexanoate (n-C6:0); Hypoxanthine; L-Idonate; L-Isoleucine; IMP; Indole; Hydrogen; Hydrogen peroxide; Myo-Inositol; Hydrogen sulfide; Dimethyl sulfide.
Boundary reactions, extracellular space, leaves the system: Hepta-acylated core oligosaccharide lipid A (E. coli); Inosine; Isethionic acid; Dimethyl sulfoxide; KDO(2)-lipid IV(A); D-Lactate; Maltotetraose; Dopamine; D-Mannose; D-Mannose 6-phosphate; 2(alpha-D-Mannosyl)-D-glycerate; L-Lactate; Lactose; L-Leucine; KDO(2)-lipid (A); Cold adapted KDO(2)-lipid (A); Melibiose; Methanol; D-Methionine; L-Methionine; L-methionine-R-sulfoxide; Lipoate; L-Lysine; L-Lyxose; L-Methionine Sulfoxide; Doxorubicin; Minocycline; D-Malate; L-Malate; DTMP; Maltose; Myo-Inositol hexakisphosphate; S-Methyl-L-methionine; Maltohexaose; Maltopentaose; DUMP; Maltotriose; Deoxyuridine; D-Mannitol; Methanesulfonate; Octadecenoate (n-C18:1); Octanoate (n-C8:0); Nitrous oxide; (enterobacterial common antigen)x4 core oligosaccharide lipid A; Nicotinate; Ornithine; Orotate; Phenylacetaldehyde; Phosphoethanolamine KDO(2)-lipid (A); NMN; Nitric oxide; Phenethylamine; L-Phenylalanine; Protoheme; (R)-Pantothenate; Nitrite; Nitrate; Novobiocin; Propionate (n-C3:0); Enterochelin; Propanal; (O16 antigen)x4 core oligosaccharide lipid A; Superoxide anion; Octadecanoate (n-C18:0); Phenylpropanoate; Phosphonate; Ethanolamine; L-Proline; Ethanesulfonate; L-Prolinylglycine; L-Serine; Shikimate; Psicoselysine; Ethanol; O-Phospho-L-serine; Putrescine; Sulfur dioxide; Sulfite; Pyridoxamine; Pyridoxal; D-Fructose 6-phosphate; Pyridoxine; Spermidine; Succinate; Sucrose; Pyruvate; Quinate; Alpha-D-Ribose 5-phosphate; Rifampin; Sulfoacetate; D-tartrate; L-tartrate; D-Ribose; Taurine; L-Rhamnose; Formaldehyde; D-Sorbitol; D-Serine; Thiocyanate; Thiamin; L-Threonine; L-Threonine O-3-phosphate; Thymidine; Trimethylamine; Thymine; Fe(III)dicitrate; Trimethylamine N-oxide; Trehalose; L-Tryptophan; Thiosulfate; Tetradecanoate (n-C14:0); Ferric 2,3-dihydroxybenzoylserine; Tetradecenoate (n-C14:1); Tetracycline; Fe(III)hydroxamate; Fe(III)hydoxamate, unloaded; Tyramine; L-Tyrosine; Phosphotyrosine; UDP-N-acetyl-D-glucosamine; UDP-N-acetyl-D-galactosamine; UDPglucose; UDPgalactose; UDP-D-glucuronate; UMP; Uracil; Ferrichrome; Urea; Uridine; L-Valine; Ferrichrome minus Fe(III); Xanthine; Xanthosine 5'-phosphate; Fe-enterobactin; Xanthosine; D-Xylose; L-Xylulose; Generic ferrioxamine-Fe-III; Ferroxamine minus Fe(3); Formate; D-Fructose; Fructoselysine; D-Fructuronate; L-Fucose; Fumarate; Fusidic acid; D-Glucose 1-phosphate; Sn-Glycero-3-phosphocholine; Sn-Glycero-3-phosphoethanolamine; Ferrioxamine-B.
Boundary reactions, extracellular space, leaves the system: Tricarballylate; Trithionate; 4-Hydroxy-L-threonine; 4-Hydroxyphenylacetate; Ferrioxamine-E-fe; 4-Aminobenzoate; Ferrioxamine-E; Phosphoenolpyruvate; 2-3-dihydroxybenzoylserine trimer; Tetrathionate; Salmochelin-S4; D-Tagatose; Cis-Aconitate; Oxaloacetate; Salmochelin-S2-Fe-III; L Cystine; 2-3-dihydroxybenzoylserine trimer-Fe-III; Deoxyribose; Ferrioxamine-B-fe; Salmochelin-S4-Fe-III; D-Glycerate 2-phosphate; Salmochelin-S2; N Ribosylnicotinamide; Formamide; Membrane LPS mixture; Salmochelin-SX; Aminoimidazole-riboside; 1-deoxy-D-xylulose; 3-Phospho-D-glycerate; 2-Aminoethylphosphonate; Isocitrate; O-antigen-x20-core-oligosaccharide-lipid-A; Residual-atoms-of-reaction-DMBZIDSYN; Undecaprenyl diphosphate galactose-rhamnose-mannose-abequose; Ferrioxamine-G-fe; Iron; KO-KDO-LIPID A; 3 Hydroxyphenylacetic acid; Undecaprenyl diphosphate galactose-rhamnose-mannose-abequose-acetyl; L-gulonate; 4 Hydroxyphenylacetic acid; Ferrioxamine-G; 3 Nitrotyramine; 6 Aminopenicillanic acid; Penicillin G; Phenylacetic acid; Diacetyl C4H6O2; Salicin; Cellobiose; D Galactosamine; R R 2 3 Butanediol C4H10O2; 1,3-Propanediol; Ribitol; Benzoate; Raffinose; O6 antigen x4 core oligosaccharide lipid A; D Arabinose; D-Arabitol.
Boundary reactions, extracellular space, both ways: Calcium; Cob(I)alamin; Chloride; CO2; Co2+; Copper; D-Glucose; H+; H2O; Potassium; Magnesium; Manganese; Molybdate; Sodium; Ammonium; Nickel; Phosphate; O2; Selenite; Sulfate; Selenate; Fe2+; Iron (Fe3+); Tungstate; Zinc.
Boundary reactions, extracellular space, closed by default: Chitobiose.

Subsystem: Extracellular exchange